nuclear pore complex protein Nup160
KEGG ortholog K14303
Symbol: NUP160, NUP120

Pathways
  Nucleocytoplasmic transport (map03013)
  Amyotrophic lateral sclerosis (map05014)

Diseases
  Nephrotic syndrome (H01657)

Functional classification
  KEGG Orthology (KO) > Brite Hierarchies > Protein families: genetic information processing > Messenger RNA biogenesis
  KEGG Orthology (KO) > Brite Hierarchies > Protein families: genetic information processing > Chromosome and associated proteins
  Messenger RNA biogenesis > Eukaryotic type > mRNA surveillance and transport factors > Transport factors > Nuclear pore complex
  Chromosome and associated proteins > Eukaryotic type > Centrosome formation proteins > Spindle formation proteins

Genes in model organisms
  Homo sapiens (human): NUP160
  Mus musculus (house mouse): Nup160
  Drosophila melanogaster (fruit fly): Nup160
  Caenorhabditis elegans (nematode): npp-6
  Saccharomyces cerevisiae (budding yeast): NUP120
  Arabidopsis thaliana (thale cress): SAR1
  Rattus norvegicus (rat): Nup160
  Danio rerio (zebrafish): nup160
  Oryza sativa japonica (Japanese rice): 9266752

Cross-references
  GO: 0005487 0017056
  TC: 1.I.1.1

References
  Loiodice I et al. The entire Nup107-160 complex, including three new members, is targeted as one entity to kinetochores in mitosis. Mol Biol Cell 15:3333-44 (2004) doi:10.1091/mbc.E03-12-0878
  Vasu S et al. Novel vertebrate nucleoporins Nup133 and Nup160 play a role in mRNA export. J Cell Biol 155:339-54 (2001) doi:10.1083/jcb.200108007
